Fatty acid biosynthesis in Mycobacterium bovis (strain BCG / Pasteur 1173P2)

Class: Lipid metabolism

Member: Mycobacterial beta-ketoacyl-[acyl-carrier-protein] synthase III, gene fabH (BCG_0577c), UniProt A1KG10, EC 2.3.1.301
  dodecanoyl-CoA + malonyl-[ACP] + H(+) => 3-oxotetradecanoyl-[ACP] + CO2 + CoA [RHEA:43640]
  Location: Cytoplasm
  Evidence for the pathway: by sequence model
